One subsystem of Chang2011_MetabolicNetworkReconstruction_ChlamydomonasReinhardtii (BioModels MODEL1106200000), a genome-scale metabolic model of Chlamydomonas reinhardtii: 51 reactions and 31 genes.

1. 1-deoxy-D-xylulose-5-phosphate synthase, EC 2.2.1.7
   D-glyceraldehyde 3-phosphate + H+ + Pyruvate -> CO2 + 1-Deoxy-D-xylulose 5-phosphate  (chloroplast)
   Genes: CRv4_Au5.s7.g14558.t1

2. 1-deoxy-D-xylulose-5-phosphate reductoisomerase, EC 1.1.1.267
   1-Deoxy-D-xylulose 5-phosphate + H+ + NADPH <-> 2-C-Methyl-D-erythritol 4-phosphate + NADP+  (chloroplast)
   Genes: CRv4_Au5.s12.g3984.t1

3. 2-C-methyl-D-erythritol 4-phosphate cytidylyltransferase, EC 2.7.7.60
   2-C-Methyl-D-erythritol 4-phosphate + CTP <-> 4-(Cytidine 5'-diphospho)-2-C-methyl-D-erythritol + Diphosphate  (chloroplast)
   Genes: CRv4_Au5.s1.g2318.t1

4. 4-(cytidine 5'-diphospho)-2-C-methyl-D-erythritol kinase, EC 2.7.1.148
   4-(Cytidine 5'-diphospho)-2-C-methyl-D-erythritol + ATP -> ADP + H+ + 2-Phospho-4-(cytidine 5'-diphospho)-2-C-methyl-D-erythritol  (chloroplast)
   Genes: CRv4_Au5.s2.g9701.t1

5. 2-C-methyl-D-erythritol 2,4-cyclodiphosphate synthase, EC 4.6.1.12
   2-Phospho-4-(cytidine 5'-diphospho)-2-C-methyl-D-erythritol <-> 2-C-Methyl-D-erythritol 2,4-cyclodiphosphate + CMP  (chloroplast)
   Genes: CRv4_Au5.s12.g3144.t1

6. 4-hydroxy-3-methylbut-2-en-1-yl diphosphate synthase, EC 1.17.4.3
   2-C-Methyl-D-erythritol 2,4-cyclodiphosphate + Protein dithiol <-> H+ + 1-Hydroxy-2-methyl-2-butenyl 4-diphosphate + H2O + Protein disulfide  (chloroplast)
   Genes: CRv4_Au5.s12.g2885.t1

7. isopentenyl-diphosphate synthase, EC 1.17.1.2
   H+ + 1-Hydroxy-2-methyl-2-butenyl 4-diphosphate + NADPH -> H2O + Isopentenyl diphosphate + NADP+  (chloroplast)
   Genes: CRv4_Au5.s8.g14922.t1

8. farnesyl pyrophosphate synthase, chloroplast, EC 2.5.1.10
   Geranyl diphosphate + Isopentenyl diphosphate -> trans,trans-Farnesyl diphosphate + H+ + Diphosphate  (chloroplast)
   Genes: CRv4_Au5.s3.g11293.t1

9. geranylgeranyl diphosphate synthase
   trans,trans-Farnesyl diphosphate + Isopentenyl diphosphate -> Geranylgeranyl diphosphate + H+ + Diphosphate  (chloroplast)
   Genes: CRv4_Au5.s12.g2763.t1

10. geranylgeranyl diphosphate reductase, EC 1.3.1.83
   Geranylgeranyl diphosphate + 3 H+ + 3 NADPH <-> 3 NADP+ + Phytyl diphosphate  (chloroplast)
   Genes: CRv4_Au5.s1.g1986.t1

11. homogentisate phytyltransferase, EC 2.5.1.115
   Homogentisate + Phytyl diphosphate -> CO2 + 2-Methyl-6-phytylquinol + Diphosphate  (chloroplast)

12. 2-methyl-6-phytylquinol methyltransferase, EC 2.1.1.295
   S-Adenosyl-L-methionine + 2-Methyl-6-phytylquinol <-> S-Adenosyl-L-homocysteine + 2,3-Dimethyl-5-phytylquinol + H+  (chloroplast)
   Genes: CRv4_Au5.s14.g5567.t1

13. tocopherol cyclase (gamma), EC 5.5.1.24
   2,3-Dimethyl-5-phytylquinol -> gamma-Tocopherol  (chloroplast)
   Genes: CRv4_Au5.s1.g1248.t1

14. gamma-tocopherol methyltransferase, EC 2.1.1.95
   S-Adenosyl-L-methionine + gamma-Tocopherol -> S-Adenosyl-L-homocysteine + alpha-Tocopherol + H+  (chloroplast)
   Genes: CRv4_Au5.s9.g15342.t1

15. tocopherol cyclase (delta), EC 5.5.1.24
   2-Methyl-6-phytylquinol -> delta-Tocopherol  (chloroplast)
   Genes: CRv4_Au5.s1.g1248.t1

16. delta-tocopherol methyltransferase, EC 2.1.1.95
   S-Adenosyl-L-methionine + delta-Tocopherol -> S-Adenosyl-L-homocysteine + beta-Tocopherol + H+  (chloroplast)
   Genes: CRv4_Au5.s9.g15342.t1

17. beta-tocopherol methyltransferase
   S-Adenosyl-L-methionine + beta-Tocopherol -> S-Adenosyl-L-homocysteine + alpha-Tocopherol + H+  (chloroplast)

18. geranyl pyrophosphate synthase, chloroplast, EC 2.5.1.1
   Dimethylallyl diphosphate + Isopentenyl diphosphate -> Geranyl diphosphate + H+ + Diphosphate  (chloroplast)
   Genes: CRv4_Au5.s12.g2763.t1

19. isopentenyl-diphosphate Delta-isomerase, chloroplast, EC 5.3.3.2
   Isopentenyl diphosphate -> Dimethylallyl diphosphate  (chloroplast)
   Genes: CRv4_Au5.s44.g11901.t1

20. dimethylallyl-diphosphate synthase, EC 1.17.1.2
   H+ + 1-Hydroxy-2-methyl-2-butenyl 4-diphosphate + NADPH -> Dimethylallyl diphosphate + H2O + NADP+  (chloroplast)
   Genes: CRv4_Au5.s8.g14922.t1

21. isopentenyl-diphosphate Delta-isomerase
   Isopentenyl diphosphate -> Dimethylallyl diphosphate  (cytosol)
   Genes: CRv4_Au5.s8.g15097.t1 or CRv4_Au5.s44.g11901.t1

22. geranyl pyrophosphate synthase
   Dimethylallyl diphosphate + Isopentenyl diphosphate -> Geranyl diphosphate + Diphosphate  (cytosol)
   Genes: CRv4_Au5.s12.g2763.t1

23. farnesyl pyrophosphate synthase
   Geranyl diphosphate + Isopentenyl diphosphate -> trans,trans-Farnesyl diphosphate + Diphosphate  (cytosol)
   Genes: CRv4_Au5.s3.g11293.t1

24. presqualene-diphosphate synthase, EC 2.5.1.103, 2.5.1.21, 2.5.1.96
   2 trans,trans-Farnesyl diphosphate -> Diphosphate + Presqualene diphosphate  (cytosol)
   Genes: CRv4_Au5.s3.g10656.t1

25. squalene synthase, EC 1.3.1.96, 2.5.1.21
   H+ + NADPH + Presqualene diphosphate -> NADP+ + Diphosphate + Squalene  (cytosol)
   Genes: CRv4_Au5.s3.g10656.t1

26. squalene monooxygenase, EC 1.14.13.132, 1.14.14.17, 1.14.99.7
   H+ + NADPH + O2 + Squalene <-> H2O + NADP+ + (S)-Squalene-2,3-epoxide  (cytosol)
   Genes: CRv4_Au5.s15.g5960.t1

27. cycloartenol synthase, EC 5.4.99.8
   (S)-Squalene-2,3-epoxide <-> Cycloartenol  (cytosol)
   Genes: CRv4_Au5.s1.g1194.t1

28. cycloartenol 24-C-methyltransferase, EC 2.1.1.142, 2.1.1.41
   S-Adenosyl-L-methionine + Cycloartenol <-> S-Adenosyl-L-homocysteine + H+ + 24-Methylenecycloartanol  (cytosol)
   Genes: CRv4_Au5.s12.g3146.t1

29. cycloeucalenol synthase
   2 H+ + 24-Methylenecycloartanol + NADPH + 2 O2 <-> Cycloeucalenol + Formate + 2 H2O + NADP+  (cytosol)

30. cycloeucalenol cycloisomerase, EC 5.5.1.9
   Cycloeucalenol <-> Obtusifoliol  (cytosol)
   Genes: CRv4_Au5.s16.g6208.t1

31. obtusifoliol,NADPH:oxygen oxidoreductase (14-methyl cleaving), EC 1.14.13.70
   2 H+ + 3 NADPH + 3 O2 + Obtusifoliol -> Formate + 4 H2O + 4alpha-Methyl-5alpha-ergosta-8,14,24(28)-trien-3beta-ol + 3 NADP+  (cytosol)
   Genes: CRv4_Au5.s2.g8646.t1

32. 4alpha-methylzymosterol demethylase
   4alpha-Methylzymosterol + 2 H+ + NADPH + 2 O2 <-> Formate + 2 H2O + NADP+ + Zymosterol  (cytosol)

33. lanosterol,NADPH:oxygen oxidoreductase (14-methyl cleaving)
   2 H+ + Lanosterol + 3 NADPH + 3 O2 <-> 4,4-Dimethyl-5alpha-cholesta-8,14,24-trien-3beta-ol + Formate + 4 H2O + 3 NADP+  (cytosol)
   Genes: CRv4_Au5.s2.g8646.t1

34. 4,4-dimethyl-5alpha-cholesta-8,24-dien-3beta-ol:NADP+ D14-oxidoreductase
   4,4-Dimethyl-5alpha-cholesta-8,14,24-trien-3beta-ol + H+ + NADPH <-> 4,4-dimethyl-5alpha-cholesta-8,24-dien-3beta-ol + NADP+  (cytosol)
   Genes: CRv4_Au5.s2.g8341.t1

35. 4,4-dimethyl-5alpha-cholesta-8,24-dien-3beta-ol monooxygenase
   4,4-dimethyl-5alpha-cholesta-8,24-dien-3beta-ol + 2 H+ + 3 NADPH + 3 O2 <-> 4alpha-Methylzymosterol-4-carboxylate + 4 H2O + 3 NADP+  (cytosol)
   Genes: CRv4_Au5.s2.g8869.t1

36. 4alpha-methylzymosterol-4-carboxylate 3-dehydrogenase (decarboxylating)
   4alpha-Methylzymosterol-4-carboxylate + NADP+ -> 3-Keto-4-methylzymosterol + CO2 + NADPH  (cytosol)
   Genes: CRv4_Au5.s12.g3440.t1

37. 4alpha-methylzymosterol reductase
   3-Keto-4-methylzymosterol + 2 H2O + NADP+ <-> 4alpha-Methylzymosterol + H+ + NADPH + O2  (cytosol)

38. delta8,24-cholestadien-3beta-ol delta7-delta8-isomerase, EC 5.3.3.5
   Zymosterol -> 5alpha-Cholesta-7,24-dien-3beta-ol  (cytosol)
   Genes: CRv4_Au5.s12.g4221.t1 or CRv4_Au5.s12.g4222.t1

39. 5alpha-cholesta-7,24-dien-3beta-ol D24-reductase, EC 1.3.1.72
   5alpha-Cholesta-7,24-dien-3beta-ol + H+ + NADPH -> Lathosterol + NADP+  (cytosol)

40. lathosterol, NADPH:oxygen 5-oxidoreductase, EC 1.14.21.6
   H+ + Lathosterol + NADPH + O2 -> Cholesta-5,7-dien-3beta-ol + 2 H2O + NADP+  (cytosol)
   Genes: CRv4_Au5.s16.g6338.t1

41. vitamin D3 synthesis (non-enzymatic, UV-light requiring)
   Cholesta-5,7-dien-3beta-ol + photon (281 to 306 nm, UVB) -> Vitamin D3  (cytosol)

42. calcidiol synthase
   Reduced ferredoxin + O2 + Vitamin D3 <-> 25-Hydroxyvitamin D3 + Oxidized ferredoxin + H2O  (cytosol)
   Genes: CRv4_Au5.s1.g1092.t1 or CRv4_Au5.s12.g2838.t1 or CRv4_Au5.s6.g13230.t1

43. calcidiol 1-monooxygenase, EC 1.14.13.13
   25-Hydroxyvitamin D3 + H+ + NADPH + O2 <-> Calcitriol + H2O + NADP+  (cytosol)
   Genes: CRv4_Au5.s16.g6244.t1

44. 7-dehydrodesmosterol desaturase
   5alpha-Cholesta-7,24-dien-3beta-ol + FAD <-> 7-Dehydrodesmosterol + FADH2  (cytosol)

45. 7-dehydroesmosterol reductase, EC 1.3.1.72
   7-Dehydrodesmosterol + H+ + NADPH -> Cholesta-5,7-dien-3beta-ol + NADP+  (cytosol)

46. desmosterol desaturase
   7-Dehydrodesmosterol + FADH2 <-> Desmosterol + FAD  (cytosol)

47. desmosterol reductase, EC 1.3.1.72
   Desmosterol + H+ + NADPH -> Cholesterol + NADP+  (cytosol)

48. zymosterol reductase, EC 1.3.1.72
   H+ + NADPH + Zymosterol -> NADP+ + Zymostenol  (cytosol)

49. 5alpha-cholest-7-en-3beta-ol delta7-delta8-isomerase, EC 5.3.3.5
   Zymostenol -> Lathosterol  (cytosol)
   Genes: CRv4_Au5.s12.g4221.t1 or CRv4_Au5.s12.g4222.t1

50. 4alpha-methyl-5alpha-ergosta-8,14,24(28)-trien-3beta-ol reductase, EC 1.3.1.70
   H+ + 4alpha-Methyl-5alpha-ergosta-8,14,24(28)-trien-3beta-ol + NADPH <-> 4alpha-Methylfecosterol + NADP+  (cytosol)
   Genes: CRv4_Au5.s2.g8341.t1

51. lanosterol synthase
   (S)-Squalene-2,3-epoxide <-> Lanosterol  (cytosol)

Subsystem: Biosynthesis of steroids